Text mining of the figure suggests these Homo sapiens genes: MYC, ABCB1, MAPK1

Caption: Schematic model of miR-20a in regulating drug response. MiR-20a increases drug sensitivity in breast cancer cells through reducing drug efflux by inhibiting P-gp in a MAPK1-dependent manner. In drug-resistant cells, the dysregulated histone methylation inhibits the expression of miR-20a. In addition, miR-20a decreased the expression of c-Myc by inhibiting the MAPK/ERK pathway and formed a feedback loop, thus controlling the drug response and growth signal of the cells
Paper: A miR-20a/MAPK1/c-Myc regulatory feedback loop regulates breast carcinogenesis and chemoresistance. Wengong Si, et al. Cell Death Differ. 2018 Feb;25(2):406-420. PMC5762853, F8
Pathway figure: Schematic model of miR-20a in regulating drug response
